MNXR197758: D-Ribulokinase

Reaction: lyxose + ATP = H(+) + ADP + L-ribulose 5-phosphate
Mass and charge balanced.
Compounds:
- lyxose (MNXM1371694; metacycM:Lyxose), C5H10O5, charge 0, SMILES O=C(CO)C(O)C(O)CO
- ATP (MNXM3; chebi:30616), C10H12N5O13P3, charge -4, SMILES NC1=NC=NC2=C1N=CN2[C@@H]1O[C@H](COP(=O)([O-])OP(=O)([O-])OP(=O)([O-])[O-])[C@@H](O)[C@H]1O
- H(+) (MNXM1; mnx:PROTON), H, charge 1, SMILES [H+]
- ADP (MNXM40333; chebi:456216), C10H12N5O10P2, charge -3, SMILES NC1=NC=NC2=C1N=CN2[C@@H]1O[C@H](COP(=O)([O-])OP(=O)([O-])[O-])[C@@H](O)[C@H]1O
- L-ribulose 5-phosphate (MNXM901; chebi:58226), C5H9O8P, charge -2, SMILES O=C(CO)[C@@H](O)[C@@H](O)COP(=O)([O-])[O-]
EC numbers: 2.7.1.47 (D-ribulokinase)

The same reaction in each source database:
- ModelSEED rxn33868 (D-Ribulokinase; JM_Cre_104): ATP + Ribulose = ADP + H+ + L-ribulose-5-phosphate
